Organism: Corynebacterium glutamicum (strain ATCC 13032 / DSM 20300 / JCM 1318 / BCRC 11384 / CCUG 27702 / LMG 3730 / NBRC 12168 / NCIMB 10025 / NRRL B-2784 / 534)

Sub-pathway: GMP from XMP (L-Gln route)
Step 1 of 1: GMP synthase [glutamine-hydrolyzing], gene guaA (Cgl0607), UniProt Q8NSR1, EC 6.3.5.2
  XMP + L-glutamine + ATP + H2O = GMP + L-glutamate + AMP + diphosphate + 2 H(+) [RHEA:11680]
  Evidence for the pathway: by sequence model

Pathway: GMP biosynthesis (purine metabolism) in Corynebacterium glutamicum (strain ATCC 13032 / DSM 20300 / JCM 1318 / BCRC 11384 / CCUG 27702 / LMG 3730 / NBRC 12168 / NCIMB 10025 / NRRL B-2784 / 534).
